CD109: pathway-derived functional interactions
Reactome functional interaction network. Organism: Homo sapiens.

CD109 is acted on by [catalysis] GPLD1.